Emerging Portrait of Glial Cell Line-derived Neurotrophic Factor Family Receptor Alpha (GFRA) in Cancers
The Emerging Portrait of Glial Cell Line-derived Neurotrophic Factor Family Receptor Alpha (GFRα) in Cancers. Qingshang Li, et al. Int J Med Sci. 2022;19(4):659-668. PMC9108399, F2

GFRα and treatment resistance. Chemoresistance: Cisplatin stimulates overexpression of GFRα1 via NFκB phosphorylation and decreases cisplatin-induced apoptosis, accompanied by increased autophagy, and significantly promotes cell proliferation through the SRC-AMPK signaling axis. Endocrine resistance: GFLs/GFRα/RET and ER signaling participate in intricate crosstalk via the PI3K/mTOR and RAS/MEK/ERK pathways in breast cancer. Endocrine therapy promotes the expression of GFLs, resulting in a vicious loop of RET signaling. Hypoxia resistance: Hypoxia directly activates ARTN transcription via HIF-1α, and the ARTN-dependent AKT pathway is then activated to trigger expansion of the CSC population. The solid arrows indicate the known and direct interactions between signaling molecules; the broken arrows indicate interactions requiring further investigation. The red arrows indicate the main GFRα signaling pathway.

Text mining of the figure suggests these Homo sapiens genes: GFRA1, SRC, MTOR, SNAI1, KLF4, ARTN
